a 1,4-benzosemiquinone (cpd37514) in ModelSEED biochemistry

formula C6HO2R4, charge 0; SMILES *c1c(*)c(O)c(*)c(*)c1[O]

Synonyms: p-benzosemiquinones

ChEBI 134225

Formed in:
- NADPH + H+ + 2 a_quinone <=> NADP + 2 a 1,4-benzosemiquinone (rxn48896)
- NADH + H+ + 2 a_quinone <=> NAD + 2 a 1,4-benzosemiquinone (rxn55985)